bifeprunox
Rattus norvegicus, Comparative Toxicogenomics Database, MeSH C509981

Bifeprunox results in increased expression of protein:
- Prkaca (PMID 26894264)

Interactions in context:
- [N-(2-(4-(2-methoxyphenyl)-1-piperazinyl)ethyl)-N-(2-pyridinyl)cyclohexanecarboxamide binds to and results in decreased activity of HTR1A protein] which results in increased susceptibility to bifeprunox (PMID 15996562)
